DTMP biosynthesis via salvage pathway in Escherichia coli O157:H7 (strain EC4115 / EHEC)

Class: Pyrimidine metabolism

Sub-pathway: dTMP from thymine
Step 1 of 2: Thymidine phosphorylase, gene deoA (ECH74115_5897), UniProt B5Z4R4, EC 2.4.2.4
  thymidine + phosphate = 2-deoxy-alpha-D-ribose 1-phosphate + thymine [RHEA:16037]
  Function: The enzymes which catalyze the reversible phosphorolysis of pyrimidine nucleosides are involved in the degradation of these compounds and in their utilization as carbon and energy sources, or in the rescue of pyrimidine bases for nucleotide synthesis.
  Evidence for the pathway: by sequence model
